Curated lipid reactions of one Mus musculus enzyme (SwissLipids):

1. NADP+ + 4-carboxyzymosterol => CO2 + zymosterone + NADPH (RHEA:33456)
2. 4alpha-carboxy-4beta-methyl-5alpha-cholest-8-en-3beta-ol + NADP+ => NADPH + 4alpha-methyl-5alpha-cholest-8-en-3-one + CO2 (RHEA:46829)
3. NADP+ + 4alpha-carboxy-5alpha-cholest-8-ene-3beta-ol => 5alpha-cholest-8-en-3-one + NADPH + CO2 (RHEA:46849)
4. NADP+ + 4beta-methylzymosterol-4alpha-carboxylate => CO2 + 3-dehydro-4-methylzymosterol + NADPH (RHEA:33448)
5. NAD+ + 4beta-methylzymosterol-4alpha-carboxylate => CO2 + NADH + 3-dehydro-4-methylzymosterol (RHEA:47161)
6. NAD+ + 4alpha-carboxy-5alpha-cholest-8-ene-3beta-ol => CO2 + NADH + 5alpha-cholest-8-en-3-one (RHEA:47173)
7. 4alpha-carboxy-4beta-methyl-5alpha-cholest-8-en-3beta-ol + NAD+ => NADH + CO2 + 4alpha-methyl-5alpha-cholest-8-en-3-one (RHEA:47169)
8. NAD+ + 4-carboxyzymosterol => CO2 + NADH + zymosterone (RHEA:47165)

This is Nsdhl (Sterol-4-alpha-carboxylate 3-dehydrogenase, decarboxylating, Q9R1J0), Mus musculus.